EGF Signalling Pathway
Source: PathBank, through Pathway Commons. Organism: Homo sapiens.
The pairs below are inferred automatically from reactions and complexes. Any citations are for those, not for the pair itself.

Relations between its molecules:
GTP is used to produce guanosine 3',5'-bis(diphosphate).
Found in complexes with one another: STAT1, STAT2, STAT3, STAT6 [PMID 8662591, 8943351, 12039028, 12040185, 14681455, 15561601 and 1 more].
Found in complexes with one another: FOS, JUN [PMID 7816143, 8628277, 9334186, 9443941, 9510247, 9732876 and 8 more].
Found in complexes with one another: PRKCA, PRKCB.
CSNK2A1 interacts with SRF [PMID 1740119].
EGF interacts with EGFR [PMID 1856216, 2790960, 3494473, 8413296, 8420971, 8639530 and 27 more].
EGFR interacts with GRB2 [PMID 1322798, 7506413, 7510700, 7518560, 7527043, 7592693 and 70 more]; JAK1 [PMID 18271526]; RASA1 [PMID 1385407, 1633149, 1850098, 8647858, 16273093, 22973453]; SHC1 [PMID 1623525, 7506413, 7518560, 7542744, 7542991, 8034616 and 50 more]; SOS1 [PMID 7510700, 8621459, 9447973, 10675333, 12577067, 18271526 and 10 more].
ELK1 interacts with FOS [PMID 7540136]; JUN [PMID 15546613]; MAPK3 [PMID 8208531, 8586671, 9020136, 9130707, 9155018, 9235954 and 10 more]; PRKCA, PRKCB.
FOS interacts with JUN [PMID 2119000, 7816143, 8380166, 8397339, 8440710, 8617242 and 49 more]; MAPK8.
HRAS interacts with MAP3K1 [PMID 7744823]; RAF1 [PMID 7523381, 7862125, 7969158, 8332187, 8332195, 8530446 and 49 more]; RASA1 [PMID 6092966, 7628625, 9219684, 11389730, 26721396, 34407391].
JAK1 interacts with STAT1 [PMID 11722592, 14978237, 15284024, 32123171, 32814877, 32953130 and 4 more]; STAT3 [PMID 11722592, 11751884, 15284024, 25065853, 31462771].
JUN interacts with MAPK8 [PMID 7527398, 8001819, 8137421, 8586671, 8621542, 8654373 and 78 more].
MAP2K1 interacts with MAP3K1 [PMID 8385802, 10969079, 14500727, 17110930]; MAPK3 [PMID 8226933, 8626767, 9006895, 9733512, 10748187, 11134045 and 4 more]; RAF1 [PMID 1326789, 7527398, 8413257, 8621729, 9311917, 9677429 and 28 more].
MAP2K4 interacts with MAP3K1 [PMID 9808624, 10713157, 10969079, 12228228, 14500727, 14581471 and 5 more]; MAPK8 [PMID 9162092, 9661668, 9808624, 10713157, 11279118, 11707464 and 10 more].
STAT1 interacts with STAT3 [PMID 8662591, 8710878, 9535918, 9794795, 11064148, 11594781 and 11 more].
STAT2 interacts with STAT3 [PMID 17923090].
STAT3 interacts with STAT6 [PMID 20211142].

Genes (25): CSNK2A1, EGF, EGFR, ELK1, FOS, GRB2, HRAS, JAK1, JUN, MAP2K1, MAP2K4, MAP3K1, MAPK3, MAPK8, PRKCA, PRKCB, RAF1, RASA1, SHC1, SOS1, SRF, STAT1, STAT2, STAT3, STAT6
Small molecules (2): GTP; guanosine 3',5'-bis(diphosphate)